Pathway: polypeptide chain elongation
Organism: Shewanella baltica (strain OS195)

Class: Protein biosynthesis

Member: Elongation factor P, gene efp (Sbal195_2189), UniProt A9L1B3
  Location: Cytoplasm
  Function: Involved in peptide bond synthesis. Stimulates efficient translation and peptide-bond synthesis on native or reconstituted 70S ribosomes in vitro. Probably functions indirectly by altering the affinity of the ribosome for aminoacyl-tRNA, thus increasing their reactivity as acceptors for peptidyl transferase.
  Evidence for the pathway: by sequence model
